Caption: Selected chemical structures of flavones targeting Bcl-2 in the p53 pathway.
Paper: Bcl-2 Modulation in p53 Signaling Pathway by Flavonoids: A Potential Strategy towards the Treatment of Cancer. Noor Rahman, et al. Int J Mol Sci. 2021 Nov;22(21):11315. PMC8582810, F3
Pathway figure: Bcl-2 Modulation in p53 Signaling Pathway by Flavonoids: A Potential Strategy towards the Treatment of Cancer
